A drug

## Properties
  Formula: C14H17NO2
  Exact mass: 231.1259
  Mol weight: 231.29

## Efficacy
  Antidepressant

## Targets
  SLC6A4 (HTT)
  SLC6A2 (NAT1)

## Pathways of the targets
  Synaptic vesicle cycle (hsa04721)
  Serotonergic synapse (hsa04726)

This drug is Indeloxazine (INN).
KEGG drug D08077

## Classification
  Target-based classification of drugs > Transporters > Solute carrier family > SLC6 > SLC6A2 (NAT1)
  Target-based classification of drugs > Transporters > Solute carrier family > SLC6 > SLC6A4 (HTT)

## Comment
  Same as: C10918
  Chemical structure group: DG02869

## Cross-references
  CAS: 60929-23-9
  PubChem: 96024767
  ChEBI: 5894
  LigandBox: D08077
  J-GLOBAL: J23.658F
